A pathway curated in 4 organisms.

Sub-pathway: betaine from glycine
Step 1 of 3:
- Glycine/sarcosine N-methyltransferase (EC 2.1.1.156), 3 proteins: glycine + 2 S-adenosyl-L-methionine = N,N-dimethylglycine + 2 S-adenosyl-L-homocysteine + 2 H(+); glycine + S-adenosyl-L-methionine = sarcosine + S-adenosyl-L-homocysteine + H(+); sarcosine + S-adenosyl-L-methionine = N,N-dimethylglycine + S-adenosyl-L-homocysteine + H(+)
- Glycine/sarcosine/dimethylglycine N-methyltransferase (EC 2.1.1.156, 2.1.1.157), 1 protein: glycine + 2 S-adenosyl-L-methionine = N,N-dimethylglycine + 2 S-adenosyl-L-homocysteine + 2 H(+); sarcosine + 2 S-adenosyl-L-methionine = glycine betaine + 2 S-adenosyl-L-homocysteine + 2 H(+); glycine + S-adenosyl-L-methionine = sarcosine + S-adenosyl-L-homocysteine + H(+); sarcosine + S-adenosyl-L-methionine = N,N-dimethylglycine + S-adenosyl-L-homocysteine + H(+); N,N-dimethylglycine + S-adenosyl-L-methionine = glycine betaine + S-adenosyl-L-homocysteine + H(+)
Step 2 of 3:
- Glycine/sarcosine N-methyltransferase (EC 2.1.1.156), 3 proteins: glycine + 2 S-adenosyl-L-methionine = N,N-dimethylglycine + 2 S-adenosyl-L-homocysteine + 2 H(+); glycine + S-adenosyl-L-methionine = sarcosine + S-adenosyl-L-homocysteine + H(+); sarcosine + S-adenosyl-L-methionine = N,N-dimethylglycine + S-adenosyl-L-homocysteine + H(+)
- Sarcosine/dimethylglycine N-methyltransferase (EC 2.1.1.157), 2 proteins: sarcosine + 2 S-adenosyl-L-methionine = glycine betaine + 2 S-adenosyl-L-homocysteine + 2 H(+); sarcosine + S-adenosyl-L-methionine = N,N-dimethylglycine + S-adenosyl-L-homocysteine + H(+); N,N-dimethylglycine + S-adenosyl-L-methionine = glycine betaine + S-adenosyl-L-homocysteine + H(+)
- Glycine/sarcosine/dimethylglycine N-methyltransferase (EC 2.1.1.156, 2.1.1.157), 1 protein: glycine + 2 S-adenosyl-L-methionine = N,N-dimethylglycine + 2 S-adenosyl-L-homocysteine + 2 H(+); sarcosine + 2 S-adenosyl-L-methionine = glycine betaine + 2 S-adenosyl-L-homocysteine + 2 H(+); glycine + S-adenosyl-L-methionine = sarcosine + S-adenosyl-L-homocysteine + H(+); sarcosine + S-adenosyl-L-methionine = N,N-dimethylglycine + S-adenosyl-L-homocysteine + H(+); N,N-dimethylglycine + S-adenosyl-L-methionine = glycine betaine + S-adenosyl-L-homocysteine + H(+)
Step 3 of 3:
- Sarcosine/dimethylglycine N-methyltransferase (EC 2.1.1.157), 2 proteins: sarcosine + 2 S-adenosyl-L-methionine = glycine betaine + 2 S-adenosyl-L-homocysteine + 2 H(+); sarcosine + S-adenosyl-L-methionine = N,N-dimethylglycine + S-adenosyl-L-homocysteine + H(+); N,N-dimethylglycine + S-adenosyl-L-methionine = glycine betaine + S-adenosyl-L-homocysteine + H(+)
- Glycine/sarcosine/dimethylglycine N-methyltransferase (EC 2.1.1.156, 2.1.1.157), 1 protein: glycine + 2 S-adenosyl-L-methionine = N,N-dimethylglycine + 2 S-adenosyl-L-homocysteine + 2 H(+); sarcosine + 2 S-adenosyl-L-methionine = glycine betaine + 2 S-adenosyl-L-homocysteine + 2 H(+); glycine + S-adenosyl-L-methionine = sarcosine + S-adenosyl-L-homocysteine + H(+); sarcosine + S-adenosyl-L-methionine = N,N-dimethylglycine + S-adenosyl-L-homocysteine + H(+); N,N-dimethylglycine + S-adenosyl-L-methionine = glycine betaine + S-adenosyl-L-homocysteine + H(+)
- Dimethylglycine N-methyltransferase (EC 2.1.1.161), 1 protein: N,N-dimethylglycine + S-adenosyl-L-methionine = glycine betaine + S-adenosyl-L-homocysteine + H(+)

Pathway: betaine biosynthesis via glycine pathway (amine and polyamine biosynthesis).
